Hsd17b2 (MGI:MGI:1096386)
GO-CAM causal activity model. Organism: Mus musculus.

Annotated activities:
- Hsd17b2 acts causally upstream of or within placenta development [mutant phenotype: PMID 18048640]
- Hsd17b2 acts causally upstream of or within in utero embryonic development [mutant phenotype: PMID 18048640]